Pathway figure: Metabolic engineering strategies for producing PPD from xylose
Paper: Enhanced protopanaxadiol production from xylose by engineered Yarrowia lipolytica. Yufen Wu, et al. Microb Cell Fact. 2019;18:83. PMC6525355, F1
Possible Homo sapiens genes, matched automatically to the figure's text: DMD, XDH, KLHL27, TH

Caption: Metabolic engineering strategies for producing PPD from xylose. TX, sugar transporter; XR, xylose reductase; XDH, xylitol dehydrogenase; XKS, Xylulose kinase; TKL, transketolase; TAL, transaldolase; HMG1, 3-hydroxy-3-methylglutaryl-coenzyme A reductase; ERG9, squalene synthase; ERG20, farnesyl pyrophosphate synthase; ERG1, squalene monooxygenase; DS, DMD synthase; PPDS, PPD synthase; ATR1, NADPH-P450 reductase; G-3-P, glyceraldehyde-3-phosphate; E-4-P, erythrose-4-phosphate; PPP, pentose phosphate pathway; HMG-CoA, hydroxymethylglutaryl-CoA; MVA, mevalonate acid; OSQ, 2,3-oxidized squalene; DMD, dammarenediol-II; PPD, protopanaxadiol. Green represents the overexpressed native genes and red represents the optimized heterologous genes. Three dotted arrows represent multi-step reactions
